L-arginine biosynthesis in Kocuria rhizophila (strain ATCC 9341 / DSM 348 / NBRC 103217 / DC2201)

Class: Amino-acid biosynthesis

Sub-pathway: carbamoyl phosphate from bicarbonate
Step 1 of 1: Carbamoyl phosphate synthase large chain, gene carB (KRH_13320), UniProt B2GI87, EC 6.3.4.16, 6.3.5.5
  hydrogencarbonate + L-glutamine + 2 ATP + H2O = carbamoyl phosphate + L-glutamate + 2 ADP + phosphate + 2 H(+) [RHEA:18633]
  hydrogencarbonate + NH4(+) + 2 ATP = carbamoyl phosphate + 2 ADP + phosphate + 2 H(+) [RHEA:18029]
  Cofactors: Mg(2+), Mn(2+)
  Function: Large subunit of the glutamine-dependent carbamoyl phosphate synthetase (CPSase). CPSase catalyzes the formation of carbamoyl phosphate from the ammonia moiety of glutamine, carbonate, and phosphate donated by ATP, constituting the first step of 2 biosynthetic pathways, one leading to arginine and/or urea and the other to pyrimidine nucleotides. The large subunit (synthetase) binds the substrates ammonia (free or transferred from glutamine from the small subunit), hydrogencarbonate and ATP and carries out an ATP-coupled ligase reaction, activating hydrogencarbonate by forming carboxy phosphate which reacts with ammonia to form carbamoyl phosphate.
  Evidence for the pathway: by sequence model

Sub-pathway: L-arginine from L-ornithine and carbamoyl phosphate
Step 2 of 3: Argininosuccinate synthase, gene argG (KRH_15490), UniProt B2GKD7, EC 6.3.4.5
  L-citrulline + L-aspartate + ATP = 2-(N(omega)-L-arginino)succinate + AMP + diphosphate + H(+) [RHEA:10932]
  Location: Cytoplasm
  Evidence for the pathway: by sequence model
